Ortholog: cyclin-dependent kinase inhibitor
KEGG ortholog K28532
Symbol: KRP, ICK

## Genes in model organisms
  Arabidopsis thaliana (thale cress): ICK5, ICK1, AT2G32710, KRP6, ICK3, KRP2, ICK6
  Oryza sativa japonica (Japanese rice): KRP2, KRP1, KRP5, KRP4, KRP3
